Pathway: N-acetylneuraminate degradation
Organism: Clostridium novyi (strain NT)

Class: Amino-sugar metabolism

Sub-pathway: D-fructose 6-phosphate from N-acetylneuraminate
Step 5 of 5: Glucosamine-6-phosphate deaminase, gene nagB (NT01CX_1482), UniProt A0PYW1, EC 3.5.99.6
  alpha-D-glucosamine 6-phosphate + H2O = beta-D-fructose 6-phosphate + NH4(+) [RHEA:12172]
  Evidence for the pathway: by sequence model
